5-iodotubercidin
Homo sapiens, Comparative Toxicogenomics Database, MeSH C034214

5-iodotubercidin results in decreased activity of protein:
- CLK1, CLK2, CLK3, CLK4, DYRK1A, DYRK1B, DYRK2, DYRK3, DYRK4 (PMID 26953159)

5-iodotubercidin results in increased expression of mRNA:
- MMP3, NEFM, SLC2A2 (PMID 26953159)

5-iodotubercidin results in decreased expression of mRNA:
- OLFM4, REG1B, REG3A (PMID 26953159)

5-iodotubercidin affects the secretion of protein:
- INS (PMID 26953159)

5-iodotubercidin results in increased secretion of protein:
- INS (PMID 26953159)

Effects on cell and tissue processes:
- 5-iodotubercidin inhibits the reaction [2-Chloroadenosine results in increased apoptotic process], in Blood Cells (PMID 9676749)
- 5-iodotubercidin results in increased cell population proliferation, in Insulin-Secreting Cells, Cells, Cultured (PMID 26953159)
- 5-iodotubercidin results in increased cell population proliferation, in Insulin-Secreting Cells (PMID 26953159)
- Tacrolimus inhibits the reaction [5-iodotubercidin results in increased cell population proliferation], in Insulin-Secreting Cells, Cells, Cultured (PMID 26953159)
